DYNLRB1: pathway-derived functional interactions
Reactome functional interaction network. Organism: Homo sapiens.

DYNLRB1 is functionally linked, without direction, to [same complex, shared input] CLUAP1, IFT122, IFT140, IFT172, IFT20, IFT22, IFT25, IFT27, IFT43, IFT46, IFT52, IFT56, IFT57, IFT70B, IFT74, IFT80, IFT81, IFT88, KIF3A, KIF3B, KIF3C, KIFAP3, SMAD2, TGFBR1, TGFBR2, TRAF3IP1, TTC21B, WDR19, WDR35.
DYNLRB1 is functionally linked, without direction, to [same complex] DYNC2H1, DYNC2I1, DYNC2I2, DYNC2LI1.
DYNLRB1 is functionally linked, without direction, to [shared input] SMURF2.